Acetylcholine
Lamellidens marginalis, Comparative Toxicogenomics Database, MeSH D000109

Effects on cell and tissue processes:
- [Metals, Heavy results in decreased acetylcholinesterase activity] which results in decreased hydrolysis of Acetylcholine, in Muscles (PMID 28537033)
- [Water Pollutants, Chemical results in decreased acetylcholinesterase activity] which results in decreased hydrolysis of Acetylcholine, in Muscles (PMID 28537033)
